Reaction: CMP + 4-O-[di(2R)-glycerylphospho]-N-acetyl-beta-D-mannosaminyl-(1->4)-N-acetyl-alpha-D-glucosaminyl di-trans,octa-cis-undecaprenyl diphosphate + H(+) = 4-O-[(2R)-glycerylphospho]-N-acetyl-beta-D-mannosaminyl-(1->4)-N-acetyl-alpha-D-glucosaminyl di-trans,octa-cis-undecaprenyl diphosphate + CDP-glycerol
Mass and charge balanced.

The same reaction in each source database:
- Rhea: 4-O-[(2R)-glycerylphospho]-N-acetyl-beta-D-mannosaminyl-(1->4)-N-acetyl-alpha-D-glucosaminyl di-trans,octa-cis-undecaprenyl diphosphate + CDP-glycerol = 4-O-[di(2R)-glycerylphospho]-N-acetyl-beta-D-mannosaminyl-(1->4)-N-acetyl-alpha-D-glucosaminyl di-trans,octa-cis-undecaprenyl diphosphate + CMP + H(+)

Names: teichoic acid glycerol-phosphate transferase
EC numbers: 2.7.8.45 (teichoic acid glycerol-phosphate transferase)
Source identifiers: Rhea 50880
MetaNetX MNXR169574
